Reaction: trans-2-coumarate (MNXM1364408) + NADP(+) (MNXM5) + H2O (WATER) = (E)-cinnamate (MNXM1371727) + H(+) (MNXM1) + O2 (MNXM735438) + NADPH (MNXM738702)
Mass and charge balanced.
Compounds:
- trans-2-coumarate (MNXM1364408; chebi:12875), C9H7O3, charge -1, SMILES O=C([O-])/C=C/C1=C(O)C=CC=C1
- NADP(+) (MNXM5; chebi:58349), C21H25N7O17P3, charge -3, SMILES NC(=O)C1=CC=C[N+]([C@@H]2O[C@H](COP(=O)([O-])OP(=O)([O-])OC[C@H]3O[C@@H](N4C=NC5=C4N=CN=C5N)[C@H](OP(=O)([O-])[O-])[C@@H]3O)[C@@H](O)[C@H]2O)=C1
- H2O (WATER; mnx:WATER), H2O, charge 0, SMILES [H]O[H]
- (E)-cinnamate (MNXM1371727; chebi:15669), C9H7O2, charge -1, SMILES O=C([O-])/C=C/C1=CC=CC=C1
- H(+) (MNXM1; mnx:PROTON), H, charge 1, SMILES [H+]
- O2 (MNXM735438; chebi:15379), O2, charge 0, SMILES O=O
- NADPH (MNXM738702; chebi:57783), C21H26N7O17P3, charge -4, SMILES NC(=O)C1=CN([C@@H]2O[C@H](COP(=O)([O-])OP(=O)([O-])OC[C@H]3O[C@@H](N4C=NC5=C4N=CN=C5N)[C@H](OP(=O)([O-])[O-])[C@@H]3O)[C@@H](O)[C@H]2O)C=CC1

The same reaction in each source database:
- KEGG: trans-Cinnamate + Oxygen + NADPH + H+ <=> trans-2-Hydroxycinnamate + NADP+ + H2O
- MetaCyc: H+ + trans-cinnamate + dioxygen + NADPH => H2O + NADP+ + trans-2-coumarate
- Rhea: (E)-cinnamate + NADPH + O2 + H(+) = trans-2-coumarate + NADP(+) + H2O
- ModelSEED: NADPH + O2 + H+ + (E)-Cinnamate = H2O + NADP + trans-2-Hydroxycinnamate

Names: trans-cinnamate,NADPH:oxygen oxidoreductase (2-hydroxylating); trans-Cinnamate,NADPH:oxygen oxidoreductase (2-hydroxylating); R02254; Trans-cinnamate 2-monooxygenase; cinnamate 2-hydroxylase; cinnamate 2-monooxygenase; cinnamic 2-hydroxylase; cinnamic acid 2-hydroxylase; trans-cinnamate 2-monooxygenase; trans-cinnamic acid 2-hydroxylase; rxn1574_v; rxn1574_p
EC numbers: 1.14.13.14 (trans-cinnamate 2-monooxygenase)
Source identifiers: KEGG R02254, MetaCyc TRANS-CINNAMATE-2-MONOOXYGENASE-RXN, Rhea 10956, ModelSEED rxn01612, ModelSEED rxn33332, ModelSEED rxn33342
MetaNetX MNXR197837
